2,3,5-trichloro-6-(glutathion-S-yl)-hydroquinone (cpd34345) in ModelSEED biochemistry

formula C16H16Cl3N3O8S, charge -2, mass 517.745; SMILES [NH3+][C@@H](CCC(=O)N[C@@H](CSc1c(O)c(Cl)c(Cl)c([O-])c1Cl)C(=O)NCC(=O)[O-])C(=O)[O-]; InChIKey RIPJWLIETNNYEK-WDSKDSINSA-L

Synonyms: S-glutathionyl-trichloro-p-hydroquinone; GS-TriCH; S-glutathionyl-TriCH

MetaCyc CPD-19763

Formed in:
- H+ + 2,3,6-Trichlorohydroquinone => GSH + 2,3,5-trichloro-6-(glutathion-S-yl)-hydroquinone (rxn41502)
- GSH + Tetrachlorohydroquinone <=> H+ + Cl- + 2,3,5-trichloro-6-(glutathion-S-yl)-hydroquinone (rxn48324)